FUB-PB-22 compound
Homo sapiens, Comparative Toxicogenomics Database, MeSH C000623385

Interactions in context:
- FUB-PB-22 compound inhibits the reaction [3-(2-hydroxy-4-(1,1-dimethylheptyl)phenyl)-4-(3-hydroxypropyl)cyclohexanol binds to and results in increased activity of CNR1 protein] (PMID 27429655)
- FUB-PB-22 compound inhibits the reaction [[3-(2-hydroxy-4-(1,1-dimethylheptyl)phenyl)-4-(3-hydroxypropyl)cyclohexanol binds to and results in increased activity of CNR1 protein] inhibits the reaction [Colforsin results in increased chemical synthesis of Cyclic AMP]] (PMID 27429655)
- FUB-PB-22 compound inhibits the reaction [3-(2-hydroxy-4-(1,1-dimethylheptyl)phenyl)-4-(3-hydroxypropyl)cyclohexanol binds to and results in increased activity of CNR2 protein] (PMID 27429655)
- FUB-PB-22 compound inhibits the reaction [[3-(2-hydroxy-4-(1,1-dimethylheptyl)phenyl)-4-(3-hydroxypropyl)cyclohexanol binds to and results in increased activity of CNR2 protein] inhibits the reaction [Colforsin results in increased chemical synthesis of Cyclic AMP]] (PMID 27429655)
